Purine salvage

Organism: Homo sapiens
Source: Reactome R-HSA-74217; GO: purine-containing compound salvage (GO:0043101)

Nucleosides and free bases generated by DNA and RNA breakdown are converted back to nucleotide monophosphates, allowing them to re-enter the pathway of purine biosynthesis and interconversion. Under normal conditions, DNA turnover is limited and deoxyribonucleotide salvage operates at a correspondingly low level (Watts 1974).
Evidence (PubMed): 4620886

Part of: Nucleotide salvage

Steps, following the curated links (steps without a link are placed after those that make their inputs):

1. guanine or hypoxanthine + PRPP => GMP or IMP + PPi (HPRT1)
Reaction: PRPP + Gua, Hyp => GMP, IMP + PPi
Compartment: cytosol
Catalyst: HPRT1 tetramer, purine phosphoribosyltransferase activity
Cytosolic hypoxanthine-guanine phosphoribosyltransferase (HPRT1) tetramer catalyzes the reactions of guanine or hypoxanthine with PRPP to form GMP ir IMP and pyrophosphate (Holden and Kelley 1978; Jolly et al. 1983).
Where:
  PRPP = 5-O-phosphonato-alpha-D-ribofuranosyl diphosphate(5-)
  Gua, Hyp = any of Gua, hypoxanthine
  Gua = guanine
  GMP, IMP = any of GMP, IMP
  GMP = guanosine 5'-monophosphate(2-)
  HPRT1 tetramer = complex of 4 HPRT1, 8 Mg2+
Evidence (PubMed): 6300847
Next: step 2
Leads on, in another pathway, to: PPA1 hydrolyzes pyrophosphate to orthophosphate (in Pyrophosphate hydrolysis); IMP + H2O => inosine + phosphate (in Purine catabolism)

2. GMP + NADPH + 2 H(+) => IMP + NH4(+) + NADP(+)
Reaction: NADPH + GMP + 2 H+ => NH4+ + NADP+ + IMP
Compartment: cytosol
Catalyst: GMPR tetramers, GMP reductase activity (EC 1.7.1.7)
Cytosolic GMP reductase (GMPR) catalyzes the reaction of GMP and NADPH + H+ to yield IMP and NADP+ + NH4+ (Spector et al. 1979; Deng et al. 2002). Two GMPR proteins have been identified, GMPR and GMPR2. Both proteins form homotetramers (GMPR - unpublished crstallographic data PDB 2BLE; GMPR2 - Li et al. 2006).
Where:
  GMPR tetramers = any of GMPR tetramer, GMPR2 tetramer
  GMPR tetramer = complex of 4 GMPR
  GMPR2 tetramer = complex of 4 GMPR2
Evidence (PubMed): 218932, 16359702, 12009299

3. Adenine + PRPP => AMP + PPi
Reaction: Ade + PRPP => AMP + PPi
Compartment: cytosol
Catalyst: APRT dimer, adenine phosphoribosyltransferase activity (EC 2.4.2.7)
Cytosolic APRT dimer catalyzes the reaction of adenine and 5-phospho-alpha-D-ribose 1-diphosphate to form AMP and pyrophosphate (Holden et al. 1979; Silva et al. 2008).
Where:
  Ade = adenine
  APRT dimer = complex of 2 APRT
Evidence (PubMed): 18399692, 457664
Next: step 4
Leads on, in another pathway, to: PPA1 hydrolyzes pyrophosphate to orthophosphate (in Pyrophosphate hydrolysis)

4. AMP + H2O => IMP + NH4+ (AMPD)
Reaction: AMP + H2O + H+ => NH4+ + IMP
Compartment: cytosol
Catalyst: AMPD tetramers, AMP deaminase activity (EC 3.5.4.6)
Cytosolic AMP deaminase (AMPD) catalyzes the hydrolysis of AMP to yield IMP and ammonia. Three isoforms of AMPD, E, L, and M, have been identified that differ in their expression patterns in the body. All occur as tetramers and all have qualitatively the same catalytic activity, however (Bausch-Jurken et al. 1992; Mahnke-Zizelman et al. 1998).
Where:
  AMPD tetramers = any of AMPD1 tetramer, AMPD2 tetramer, AMPD3 tetramer
  AMPD1 tetramer = complex of 4 AMPD1
  AMPD2 tetramer = complex of 4 AMPD2
  AMPD3 tetramer = complex of 4 AMPD3
Evidence (PubMed): 9857047, 1429593
Follows, from another pathway: Adenylosuccinate => AMP + Fumarate (in Purine ribonucleoside monophosphate biosynthesis)
Leads on, in another pathway, to: IMP + H2O => inosine + phosphate (in Purine catabolism)

5. 2'-deoxyadenosine + ATP => dAMP + ADP + H(+)
Reaction: dA, dG, dI + ATP => dAMP, dGMP, dIMP + ADP + H+
Compartment: mitochondrial matrix
Catalyst: DGUOK dimer, deoxynucleoside kinase activity (EC 2.7.1.145)
Mitochondrial deoxyguanosine kinase (DGUOK) catalyzes the reactions of deoxyadenosine, deoxyguanosine, and deoxyinosine with ATP to form the corresponding nucleotide monophosphates and ADP (Park and Ives 1988; Johansson and Karlson 1996). Crystallographic studies of the human enzyme have confirmed its dimeric structure and allowed identification of key amino acid residues responsible for its substrate specificity (Johansson et al. 2001).
Where:
  dA, dG, dI = any of dA, dG, dI
  dA = 2'-deoxyadenosine
  dG = 2'-deoxyguanosine
  dI = 2'-deoxyinosine
  dAMP, dGMP, dIMP = any of dAMP, dGMP, dIMP(2-)
  dAMP = 2'-deoxyadenosine 5'-monophosphate(2-)
  dGMP = 2'-deoxyguanosine 5'-monophosphate(2-)
  dIMP(2-) = 2'-deoxyinosine 5'-phosphate(2-)
  DGUOK dimer = complex of 2 DGUOK
Evidence (PubMed): 8692979, 2845866, 11427893
Leads on, in another pathway, to: GMP + ATP => GDP + ADP (in Interconversion of nucleotide di- and triphosphates)

6. MAPDA hydrolyzes N6-methyl-dAMP to dIMP and methylamine
Reaction: H2O + H+ + N(6)-methyl-dAMP(2-) => methylamine + dIMP(2-)
Compartment: cytosol
Catalyst: ADAL:Zn, N6-methyl-AMP deaminase activity
Cytosolic MAPDA (N6-Methyl-AMP deaminase) (also known as ADAL (Adenosine DeAminase-Like)) catalyzes the reaction of N6-methyl-dAMP and water to form dIMP and methylamine. The active form of the enzyme is a protein monomer complexed with a zinc ion (Murakami et al. 2011). Scaletti et al. (2021) suggest that under physiological conditions this reaction could enable the detoxification and salvage of methylated adenosine nucleotides.
Where:
  methylamine = methylammonium
  ADAL:Zn = complex of MAPDA, Zn2+
Evidence (PubMed): 32144205, 21755941
Follows, from another pathway: NUDT1 hydrolyzes N6-methyl-dATP to N6-methyl-dAMP (in Phosphate bond hydrolysis by NUDT proteins)

7. adenosine + H2O + H(+) => inosine + NH4(+)
Reaction: Ade-Rib, dA + H2O + H+ => NH4+ + Ino, dI
Compartment: cytosol
Catalyst: ADA, deaminase activity
Cytosolic adenosine deaminase (ADA) catalyzes the hydrolysis of 2'deoxyadenosine and adenosine to yield deoxyinosine and inosine, respectively, plus ammonia (Akeson et al. 1988). Unpublished crystallographic data (PDB 3IAR) indicate that the human enzyme is a monomer.
Where:
  Ade-Rib, dA = any of Ade-Rib, dA
  Ade-Rib = adenosine
  Ino, dI = any of Ino, dI
  Ino = inosine
Evidence (PubMed): 3182793
Leads on, in another pathway, to: inosine + phosphate => alpha-D-ribose 1-phosphate + hypoxanthine (in Purine catabolism)

8. alpha-D-ribose 1-phosphate + hypoxanthine => inosine + phosphate
Reaction: R1P, dRibP + hypoxanthine => Ino, dI + Pi
Compartment: cytosol
Catalyst: NP trimer, purine-nucleoside phosphorylase activity (EC 2.4.2.1)
Cytosolic purine nucleoside phosphorylase (PNP) trimer catalyzes the reversible reaction of hypoxanthine with ribose 1-phosphate or deoxyribose 1-phosphate to form inosine or deoxyinosine and orthophosphate (Ealick et al. 1990; Wiginton et al. 1980). While PNP is active with either ribose 1-phosphate or deoxyribose 1-phosphate in vitro, levels of deoxyribose 1-phosphate are normally low in vivo, limiting the extent of this reaction. PNP deficiency in vivo is associated with defects in purine metabolism and leads to immunodeficiency (Williams et al. 1987).
Where:
  R1P, dRibP = any of R1P, dRibP
  R1P = alpha-D-ribose 1-phosphate(2-)
  dRibP = 2-deoxy-D-ribofuranose 1-phosphate(2-)
  NP trimer = complex of 3 PNP
Evidence (PubMed): 6771276, 2104852, 3029074

9. 2'-deoxyadenosine + ATP => dAMP + ADP + H(+)
Reaction: dA, dG + ATP => ADP + dAMP, dGMP + H+
Compartment: cytosol
Catalyst: DCK dimer, nucleoside kinase activity
Cytosolic deoxycytidine kinase (DCK) catalyzes the reactions of deoxyadenosine and deoxyguanosine with ATP to form the corresponding nucleotide monophosphates and AMP, The enzyme is a dimer (Bohman and Eriksson 1988; Datta et al. 1989). While the enzyme can be found in nuclei of cultured cells expressing high levels of a tagged recombinant protein, its normal location appears to be cytosolic (Hatzis et al. 1998).
Where:
  dA, dG = any of dA, dG
  dAMP, dGMP = any of dAMP, dGMP
  DCK dimer = complex of 2 Mg2+, 2 DCK
Evidence (PubMed): 2539852, 9804782, 2844225

10. Deamination of N6-methyl-AMP to form IMP
Reaction: N(6)-methyl-AMP(2-) + H2O + H+ => methylamine + IMP
Compartment: cytosol
Catalyst: ADAL:Zn, N6-methyl-AMP deaminase activity
Cytosolic MAPDA (N6-Methyl-AMP deaminase) (also known as ADAL (Adenosine DeAminase-Like)) catalyzes the reaction of N6-methyl-AMP and water to form IMP and methylamine. The active form of the enzyme is a protein monomer complexed with a zinc ion (Murakami et al. 2011). Scaletti et al. (2021) suggest that under physiological conditions this reaction could enable the detoxification and salvage of methylated adenosine nucleotides.
Evidence (PubMed): 32144205, 21755941
Follows, from another pathway: NUDT1 hydrolyzes N6-methyl-ATP to N6-methyl-AMP (in Phosphate bond hydrolysis by NUDT proteins)

11. adenosine + ATP => AMP + ADP + H(+)
Reaction: Ade-Rib, dA + ATP => ADP + H+ + (d)AMP
Compartment: cytosol
Catalyst: adenosine kinase holoenzyme, adenosine kinase activity (EC 2.7.1.20)
Cytosolic adenosine kinase (ADK) catalyzes the reactions of adenosine and deoxyadenosine with ATP to yield the corresponding nucleotide monophosphates and ADP (Andres and Fox 1979). The enzyme is substantially more active on adenosine than deoxyadenosine in vitro (Hurley at al. 1985) though studies of cultured cells suggest that both reactions may be physiologically relevant (Hershfield et al. 1982). The enzyme is a monomer complexed with magnesium (Mathews et al. 1998).
Where:
  (d)AMP = any of AMP, dAMP
  adenosine kinase holoenzyme = complex of Mg2+, ADK
Evidence (PubMed): 6281270, 227870, 9843365, 2999129
Leads on, in another pathway, to: AMP + ATP => 2 ADP (in Interconversion of nucleotide di- and triphosphates)

12. alpha-D-ribose 1-phosphate + guanine => guanosine + phosphate
Reaction: R1P, dRibP + Gua => Pi + G, dG
Compartment: cytosol
Catalyst: NP trimer, purine-nucleoside phosphorylase activity (EC 2.4.2.1)
Cytosolic purine nucleoside phosphorylase (PNP) trimer catalyzes the reversible reaction of guanine with ribose 1-phosphate or deoxyribose 1-phosphate to form guanosine or deoxyguanosine and orthophosphate (Ealick et al. 1990; Wiginton et al. 1980). While PNP is active with either ribose 1-phosphate or deoxyribose 1-phosphate in vitro, levels of deoxyribose 1-phosphate are normally low in vivo, limiting the extent of this reaction. PNP deficiency in vivo is associated with defects in purine metabolism and leads to immunodeficiency (Williams et al. 1987).
Where:
  G, dG = any of Gua-Rib, dG
  Gua-Rib = guanosine
Evidence (PubMed): 6771276, 2104852, 3029074

Participating genes (13): ADA, ADK, AMPD1, AMPD2, AMPD3, APRT, DCK, DGUOK, GMPR, GMPR2, HPRT1, MAPDA, PNP